Candidate Homo sapiens genes, from OCR of the figure and alias matching: CD27, CD28, KLRG1, TIGIT, APC, IFNG, GC, CCL2

Caption: Hallmarks of senescence in systemic and pulmonary immunity. The figure summarizes key age-related alterations in innate and adaptive immunity in aged individuals. Innate immune cell changes: Macrophages. Exhibit heightened pro-inflammatory cytokine production and excessive ROS release, defective phagocytosis, and impaired antigen presentation. Neutrophils. Display impaired chemotaxis, aberrant migration, and dysfunctional NET formation. Adaptive immune cell changes: T cells. Phenotypic shifts from naïve to memory T cells occur, with a Th1/Th2 imbalance favoring Th2 predominance, increased Th17 cells, and decreased Tregs, which can reverse upon stimulation. Senescent T cells lack costimulatory molecules (CD27/CD28) but express markers like KLRG-1 and CD57, along with upregulated p16 and p21 and immune checkpoint molecules (Tim-3, TIGIT, CTLA-4). The cells overproduce proinflammatory cytokines (IFN-γ, TNF-α) and cytotoxic mediators (granzyme B, perforin), contributing to aberrant immune responses, functional suppression, tissue damage, defective B cell help, and mitochondrial dysfunction. In the aged lung, IFN-γ signaling further drives T cell activation. B cells. Immunosenescence is characterized by reduced output of mature B cells, expansion of proinflammatory age-associated B cells and double negative B cells, declined CSR and SHM, and impaired germinal center function, resulting in defective antibody production and function. Inflammaging microenvironment. The SASP, activated via p21Cip1, triggers the p38 MAPK and JAK signaling pathways, leading to NF-κB activation and secretion of pro-inflammatory cytokines (IL-1β, IL-6, TNF-α), growth factors (VEGF, TGF-β), chemokines (CXCL1, CXCL8, CCL2), and MMPs (MMP-2, MMP-9). This disrupts the lung microenvironment, promoting chronic inflammation and tissue damage. ROS reactive oxygen species, NET neutrophil extracellular traps, Th T helper cell, Treg regulatory T cell, CD cluster of differentiation, KLRG-1 killer cell lectin-like receptor subfamily G member 1, Tim-3 T cell immunoglobulin and mucin domain-containing protein 3, TIGIT T cell immunoreceptor with Ig and ITIM domains, CTLA-4 cytotoxic T lymphocyte-associated protein 4, IFN-γ interferon gamma, TNF-α tumor necrosis factor alpha, CSR class switch recombination, SHM somatic hypermutation, SASP senescence-associated secretory phenotype, MAPK mitogen-activated protein kinase, JAK Janus kinase, NF-κB nuclear factor kappa-light-chain-enhancer of activated B cells, IL interleukin, VEGF vascular endothelial growth factor, TGF-β transforming growth factor beta, CXCL C-X-C motif chemokine ligand, CCL C-C motif chemokine ligand, MMP matrix metalloproteinase
Paper: Targeting immunosenescence in lung diseases: mechanistic insights and clinical interventions. Yin Zhang, et al. BMC Med. 2026;24(NA). PMC13181960, F1
Pathway figure: Hallmarks of senescence in systemic and pulmonary immunity
